Receptor: Tmed5
Organism: Mus musculus
Protein name: Transmembrane emp24 domain-containing protein 5

Ligands in cell-cell communication lists:
Wnt7b (Protein Wnt-7b): listed by LIANA mouse consensus